RSRC2
Organism: Homo sapiens
Identifier: Q7L4I2
Protein name: Arginine/serine-rich coiled-coil protein 2

Regulation collected from pathway and interaction resources:
- AR (Androgen receptor) regulates transcription of RSRC2 [HTRIdb; PMID 20610535]
- HIF1A (Hypoxia-inducible factor 1-alpha) regulates transcription of RSRC2 [HTRIdb; PMID 19828020]
- SRSF2 (Serine/arginine-rich splicing factor 2) induces transcription of RSRC2 [IntAct; PMID 23663783]
- Binding partners, no direction known: SRPK2 [HINT, InnateDB, IntAct; PMID 23602568, 33961781]; UBQLN4 [HPRD, SPIKE; PMID 16713569]

Intercellular roles and location: intracellular